Ddost, dolichyl-diphosphooligosaccharide-protein glycosyltransferase (Rattus norvegicus)

Lipid-related gene in the LIPID MAPS Proteome Database (LMP013363). Gene ID 313648. UniProt Q641Y0.

Alternate names: dolichyl-diphosphooligosaccharide--protein glycosyltransferase 48 kDa subunit; DDOST 48 kDa subunit; oligosaccharyl transferase 48 kDa subunit; dolichyl-di-phosphooligosaccharide-protein glycotransferase;
Map Location: 5q36
EC Number: 2.4.99.18
Summary: human homolog catalyzes the transfer of a high-mannose oligosaccharide (GlcNac2Man9Glc3) onto the asparagine acceptor site within an Asn-X-Ser/Thr consensus motif [RGD, Feb 2006]
Catalytic Activity: Dolichyl diphosphooligosaccharide + [protein]- L-asparagine = dolichyl diphosphate + a glycoprotein with the oligosaccharide chain attached by N-beta-D-glycosyl linkage to a protein L-asparagine.
Function: Essential subunit of the N-oligosaccharyl transferase (OST) complex which catalyzes the transfer of a high mannose oligosaccharide from a lipid-linked oligosaccharide donor to an asparagine residue within an Asn-X-Ser/Thr consensus motif in nascent polypeptide chains
Pathway: Protein modification; protein glycosylation.
Similarity: Belongs to the DDOST 48 kDa subunit family
Subcellular Location: Endoplasmic reticulum membrane {ECO:0000250}; Single-pass type I membrane protein .
Subunit: Component of the oligosaccharyltransferase (OST) complex. OST seems to exist in different forms which contain at least RPN1, RPN2, OST48, DAD1, OSTC, KRTCAP2 and either STT3A or STT3B. OST can form stable complexes with the Sec61 complex or with both the Sec61 and TRAP complexes even after release from the ribosome. Also identified as part of a complex which includes CANX, DERL1, DERL2, DDOST/OST48, RPN1, RPN2, SELK, VIMP, STT3A AND VCP. This contains known members of the OST complex and may be a form of this complex (By similarity)
KEGG pathways: Metabolic pathways; N-Glycan biosynthesis; N-glycosylation by oligosaccharyltransferase; Protein processing in endoplasmic reticulum
GO function: dolichyl-diphosphooligosaccharide-protein glycotransferase activity (IEA)
GO process: protein glycosylation (ISS); protein N-linked glycosylation via asparagine (IEA)
GO component: integral component of membrane (IEA); oligosaccharyltransferase complex (ISS); plasma membrane (TAS)
Domains: Dolichyl-diphosphooligosaccharide--protein glycosyltransferase subunit WBP1